Pathway figure: Genetic regulation of cell fate and size of the progenitor zone
Paper: Recent Advances in the Genetic, Anatomical, and Environmental Regulation of the C. elegans Germ Line Progenitor Zone. Kacy Gordon. J Dev Biol. 2020 Sep;8(3):14. PMC7559772, F2
Possible Homo sapiens genes, matched automatically to the figure's text: NOS3, CDK2, TPH1

Caption: Genetic regulation of cell fate and size of the progenitor zone. (A) Genetic regulation of cell fate and size of the progenitor zone. Direct connections are indicated with solid black arrows. Indirect regulation is shown by dashed arrows. Pathway members are clustered with those that are thought to interact at the same step in the pathway, but lines originate and terminate only where there is genetic evidence of interaction. Coalescing arrows show cooperative activity at the next step of the pathway. GLP-1 Notch intracellular domain (NICD) is not shown separately. Colored boxes show sites of action for the genes and proteins named within. Inputs are also shown that affect the size of the PZ, but for which pathways of action have not yet been fully explained; the size of the PZ may be affected by germ cell progress through differentiation as well as proliferation. While regulation is occurring at multiple steps of transcription, translation, and protein-protein interaction, the illustration names proteins in most cases; lip-1 is an indirect target of Notch in the stem cell region, but is post-transcriptionally repressed by FBF complex there, leading to LIP-1 accumulation in proximal undifferentiated germ cells (see (B), []). The many genes that regulate the cell cycle in mitotic germ cells are not shown here, nor are components of the meiotic machinery. The many known components of the insulin and TOR pathways are also not shown. FBF targets from []. LST-1 autoregulation from []. SYGL-1/LST-1 promotion of FBF-2 and LAG-1, and GLD-1 repression of LAG-1 from []. Insulin ligands from []. SCFPROM−1pathway from []. CYE-1 repression of GLD-1 from [,], repression by GLD-1 from [,]. Nucleotide biosynthesis from [,]. Ephrin-apoptosis pathway from []. Innexins from []; * indicates that innexin presence is required in at least one of DTC or Sh1 (innexins’ role in potentiating germ cells for differentiation is not shown). PUF-3 and PUF-11 from []. Direct coregulation of gld-1 mRNA by SYGL-1 and LST-1 with FBF from []; interaction between the direct targets of Notch signaling are shown in cooperation with FBF for other known FBF targets because SYGL-1 and LST-1 are redundantly required for Notch signaling to maintain the stem cell pool [], though the roles of SYGL-1 and LST_1 in these regulatory events have not yet been experimentally validated. Male signals from [,]. (B) Simplified sub-circuit showing how indirect transcriptional targets of Notch signaling that are post-transcriptionally inhibited by SYGL-1/LST-1/FBF complex can restrict protein products to the non-stem progenitor zone.
